Causal activity model. Organism: Homo sapiens.

1. protein-cysteine S-palmitoyltransferase activity, enabled by ZDHHC3 [direct assay, mutant phenotype: PMID 21926431, PMID 42276998]
   input: GOLPH3 [PMID 42276998]
   occurs in: Golgi membrane [PMID 16647879]
   part of: protein palmitoylation [PMID 42276998]
   directly positively regulates (+) step 4 (GOLPH3 cargo adaptor activity) [mutant phenotype: PMID 42276998]
2. protein-cysteine S-palmitoyltransferase activity, enabled by ZDHHC5 [direct assay, mutant phenotype: PMID 31402609, PMID 42276998]
   input: GOLPH3 [PMID 42276998]
   occurs in: plasma membrane [PMID 16647879]
   part of: protein palmitoylation [PMID 42276998]
   directly negatively regulates (-) step 4 (GOLPH3 cargo adaptor activity) [mutant phenotype: PMID 42276998]
3. activity of ZDHHC13 [mutant phenotype: PMID 42276998]
   occurs in: Golgi trans cisterna membrane [PMID 42276998]
   part of: protein palmitoylation [PMID 42276998]
   is causally upstream of, positive effect (+) step 4 (GOLPH3 cargo adaptor activity) [mutant phenotype: PMID 42276998]
4. cargo adaptor activity, enabled by GOLPH3 [direct assay: PMID 34473204, PMID 41042862]
   input: B4GALT5 [PMID 33749896, PMID 42276998]; GALNT7 [PMID 34473204, PMID 41042862]; LYSET [PMID 39587297]
   occurs in: cytoplasmic side of trans-Golgi cisterna membrane [PMID 19837035, PMID 42276998]
   part of: retrograde transport, vesicle recycling within Golgi (part of protein retention in Golgi apparatus) [PMID 33749896, PMID 41042862]
   small-molecule activator (+): 1-phosphatidyl-1D-myo-inositol 4-phosphate(3-) (located in cytoplasmic side of trans-Golgi cisterna membrane)
   indirectly positively regulates (+) step 7 (B4GALT5 UDP-galactose:glucosylceramide beta-1,4-galactosyltransferase activity) [mutant phenotype: PMID 33749896, PMID 42276998]; step 6 (MAN1B1 mannosyl-oligosaccharide 1,2-alpha-mannosidase activity) [mutant phenotype: PMID 34473204, PMID 41042862]; step 5 (LYSET molecular adaptor activity) [mutant phenotype: PMID 39587297]
5. molecular adaptor activity, enabled by LYSET [direct assay: PMID 36074821, PMID 36096887]
   input: GNPTAB [PMID 36074821, PMID 39587297]
   occurs in: Golgi cis cisterna membrane [PMID 36074821, PMID 39587297]
   part of: protein retention in Golgi apparatus (part of lysosome organization) [PMID 36074821, PMID 39587297]
6. mannosyl-oligosaccharide 1,2-alpha-mannosidase activity, enabled by MAN1B1 [direct assay: PMID 10521544]
   occurs in: Golgi membrane [PMID 22160784]
   part of: N-glycan processing [PMID 10521544]
7. UDP-galactose:glucosylceramide beta-1,4-galactosyltransferase activity, enabled by B4GALT5 [mutant phenotype: PMID 24498430]
   beta-D-glucosyl-N-acylsphingosine (located in lumenal side of trans-Golgi cisternae membrane) => beta-D-galactosyl-(1->4)-beta-D-glucosyl-(1<->1)-N-acylsphingosine (located in lumenal side of trans-Golgi cisternae membrane) [PMID 24498430]
   occurs in: lumenal side of trans-Golgi cisternae membrane [PMID 33749896]
   part of: lactosylceramide biosynthetic process [PMID 24498430]
Other statements:
- cytoplasmic side of trans-Golgi cisterna membrane

Gene products: B4GALT5, GALNT7, GNPTAB, GOLPH3, LYSET, MAN1B1, ZDHHC13, ZDHHC3, ZDHHC5

Model: Regulation of GOLPH3-dependent Golgi enzyme retention (Human)
2026-10-20: GOLPH3 cargo adaptor has_input trimmed to cargo with shown binding (B4GALT5, LYSET, GALNT7). Removed COPA, COPB1 (structure used mouse coatomer), MAN1B1, GOLIM4, FAM3C (GOLPH3-dependent levels only, binding not shown). MAN1B1 mannosidase activity unit and its indirect regulation by GOLPH3 kept.
2026-10-20: PI4KB activity unit removed (no paper shows PI4KB acting on GOLPH3; link rested on inhibitor/yeast data). Replaced by PI4P (CHEBI:58178) 'is small molecule activator of' GOLPH3 cargo adaptor activity (IMP: Golgi PI4P depletion and PI4P-binding mutants, PMID:19837035; R90L and PIK93, PMID:42276998), PI4P located in GO:0160288 (IC).
2026-10-20: ZDHHC13 changed from protein-cysteine S-palmitoyltransferase activity (GO:0019706, has input GOLPH3, directly positively regulates) to molecular_function (GO:0003674) causally upstream of, positive effect (RO:0002304) GOLPH3 cargo adaptor activity. ZDHHC13 has a non-canonical DQHC motif and is catalytically deficient; it promotes substrate S-acylation by a non-catalytic, unknown mechanism (PMID:42717663). Its requirement for GOLPH3 Cys-84 acylation rests on knockdown only (PMID:42276998). ZDHHC3 kept as the catalytic enzyme.
Built by claude4go 2026-09-24 as the GENERAL/regulatory layer above GOLPH3, integrating Taylor et al 2025 Sci Adv (PMID:41042862; 7.5-A cryo-ET of GOLPH3 in the COPI coat: N-terminus LVQ(R14) beta-sheet with beta-COP, folded domain on the alpha-COP beta-propeller occluding the KxKxx site, K179E/E183K abolishes retention of Golgi residents; acidic-face clusters recognise different clients), Theodoropoulou et al 2026 Nat Commun (PMID:42276998; GOLPH3 S-acylated at C84 by ZDHHC13/ZDHHC3 promoting Golgi binding and client retention, at C108/C122 by ZDHHC5 antagonising it; APT2 deacylates; NMR/ITC map LCS tail to the D247/D258/D262 acidic groove; PIK93 shows PI4KIIIbeta PI4P aids recruitment; Golph3-/- mice: GlcCer accumulation, reduced GALNT2 O-glycopeptides, partial embryonic lethality, growth and bone defects), and the client papers Rizzo 2021 (PMID:33749896), Welch 2021 (PMID:34473204), Brauer 2024 (PMID:39587297). Design: kinase and acyltransferase activities carry only the MF plus a direct regulation edge to GOLPH3 cargo adaptor activity (project convention; no acyl-CoA/PI4P molecules); GOLPH3 has_input the coat subunits COPA and COPB1 and eight representative clients; three downstream client activities represent the GSL (B4GALT5, see gomodel:6ab067da00000385), N-glycan (MAN1B1) and M6P (LYSET, see gomodel:6ab067da00000473) pathways. APT2 omitted (site and sign unknown); GALNT7/GOLIM4/FAM3C inputs only (no experimental MF in GO); mouse in vivo phenotypes left for standard mouse annotations. GOLPH3->client edges are indirect (retention/level); regulator->GOLPH3 edges are direct (covalent modification / lipid recruitment).
Curated with GO AI HUB. Regulation of the GOLPH3 cargo adaptor by PI4P and by S-palmitoylation (ZDHHC3/ZDHHC13 promote, ZDHHC5 opposes), and its control of representative Golgi enzymes of three pathways (Taylor 2025, Theodoropoulou 2026).